STN1: pathway-derived functional interactions
Reactome functional interaction network. Organism: Homo sapiens.

STN1 acts on and is acted on by [activation, catalysis, same complex, shared input] ACD, POLA1, POLA2, POT1, PRIM1, PRIM2, TERF1, TERF2, TERF2IP, TINF2.
STN1 acts on and is acted on by [catalysis, same complex, shared input] CTC1, TEN1.
STN1 is functionally linked, without direction, to [shared input] RFC1, RFC2, RFC3, RFC4, RFC5.